Reaction: 2 NADP(+) (MNXM5) + an omega-hydroxy fatty acid (MNXM729098) + H2O (WATER) = Fatty-Acids (MNXM728578) + O2 (MNXM735438) + 2 NADPH (MNXM738702)
Not balanced or not checked.
Compounds:
- NADP(+) (MNXM5; chebi:58349), C21H25N7O17P3, charge -3, SMILES NC(=O)C1=CC=C[N+]([C@@H]2O[C@H](COP(=O)([O-])OP(=O)([O-])OC[C@H]3O[C@@H](N4C=NC5=C4N=CN=C5N)[C@H](OP(=O)([O-])[O-])[C@@H]3O)[C@@H](O)[C@H]2O)=C1
- an omega-hydroxy fatty acid (MNXM729098; chebi:76307), C2H3O3*, charge -1, SMILES O=C([O-])[*]CO
- H2O (WATER; mnx:WATER), H2O, charge 0, SMILES [H]O[H]
- Fatty-Acids (MNXM728578; seedM:cpd27058), CHO2*, charge 0, SMILES [*]C(=O)O[H]
- O2 (MNXM735438; chebi:15379), O2, charge 0, SMILES O=O
- NADPH (MNXM738702; chebi:57783), C21H26N7O17P3, charge -4, SMILES NC(=O)C1=CN([C@@H]2O[C@H](COP(=O)([O-])OP(=O)([O-])OC[C@H]3O[C@@H](N4C=NC5=C4N=CN=C5N)[C@H](OP(=O)([O-])[O-])[C@@H]3O)[C@@H](O)[C@H]2O)C=CC1

The same reaction in each source database:
- ModelSEED: 2 NADPH + O2 + Fatty-Acids = H2O + 2 NADP + OMEGA-HYDROXY-FATTY-ACID

Names: RXN-4464.c

Source identifiers: ModelSEED rxn23937
MetaNetX MNXR176814
